Equation: a monoamide of a dicarboxylate + H2O = a dicarboxylate + NH4(+)
Left side:
- a monoamide of a dicarboxylate [dicarboxylic acid monoamide(1−)]: CHEBI:77450; formula C2H2NO3R, charge -1; SMILES NC(=O)*C(=O)[O-]
- H2O [water]: CHEBI:15377; formula H2O, charge 0; SMILES O
Right side:
- a dicarboxylate [dicarboxylic acid dianion]: CHEBI:28965; formula C2O4R, charge -2; SMILES O=C([O-])*C(=O)[O-]
- NH4(+) [ammonium]: CHEBI:28938; formula H4N, charge 1; SMILES [NH4+]
Reaction SMILES (left to right): NC(=O)*C(=O)[O-].[H]O[H]>>O=C([O-])*C(=O)[O-].[H][N+]([H])([H])[H]
Status: approved, chemically balanced.
General form of 2 reaction(s):
- 2-oxoglutaramate + H2O = 2-oxoglutarate + NH4(+) (RHEA:32963)
- 2-oxosuccinamate + H2O = oxaloacetate + NH4(+) (RHEA:59412)

Enzymes curated in Swiss-Prot (9 proteins, 9 organisms):
- Arabidopsis thaliana (Mouse-ear cress): NLP3 (Q8RUF8; physiological direction left-to-right; experimental; PMID:24461228)
- Escherichia coli (strain B / BL21-DE3): yafV (A0A140NDS5; experimental; PMID:28373563)
- Homo sapiens (Human): NIT2 (Q9NQR4; physiological direction left-to-right; experimental; PMID:19595734, PMID:22674578)
- Mus musculus (Mouse): Nit2 (Q9JHW2; physiological direction left-to-right; experimental; PMID:19596042, PMID:28373563)
- Rattus norvegicus (Rat): Nit2 (Q497B0; physiological direction left-to-right; experimental; PMID:19595734)
- Saccharomyces cerevisiae (strain ATCC 204508 / S288c) (Baker's yeast): NIT3 (P49954; experimental; PMID:28373563)
- Staphylococcus aureus (strain 04-02981): yafV (P0DP65; experimental; PMID:28373563)
- Yersinia enterocolitica: yafV (P0DP67; experimental; PMID:28373563)
- Escherichia coli (strain K12): yafV (Q47679; by similarity)

Literature: PMID:24461228, PMID:19595734, PMID:319948, PMID:19596042

Enzyme classification: EC 3.5.1.3, omega-amidase
Gene Ontology function: GO:0050152 omega-amidase activity
Cross-references: MetaCyc OMEGA-AMIDASE-RXN; KEGG R03804
Rhea entry RHEA:11716.
